bafilomycin A1 (cpd22636) in ModelSEED biochemistry

formula C35H58O9, charge 0, mass 622.0; SMILES CO/C1=C\C(C)=C\[C@@H](C)[C@@H](O)[C@@H](C)C/C(C)=C/C=C/[C@H](OC)[C@@H]([C@@H](C)[C@@H](O)[C@H](C)[C@@]2(O)C[C@@H](O)[C@H](C)[C@@H](C(C)C)O2)OC1=O; InChIKey XDHNQDDQEHDUTM-JQWOJBOSSA-N

MetaCyc CPD-10325

Formed in:
- H2O [inside] + ATP [inside] + bafilomycin A1 [inside] => ADP [inside] + Phosphate [inside] + H+ [inside] + bafilomycin A1 [outside] (rxn18705, EC 3.6.3.44)